Caption: The energy perturbed process in response to SD exposure and CGA intervention. The levels of changed metabolites in SD group compared to BP group were labeled with (↓) downregulated or (↑) upregulated; ∗metabolites or metabolic pathway could be regulated by CGA. Solid arrows represent direct connections, and dashed arrows represent multiple and indirect connections between two compounds. The contents of the blue box represent energy processes or metabolic pathways.
Paper: Urinary Metabolomic Study of Chlorogenic Acid in a Rat Model of Chronic Sleep Deprivation Using Gas Chromatography-Mass Spectrometry. Wei-ni Ma, et al. Int J Genomics. 2018;2018:1361402. PMC5828092, F7
Pathway figure: The energy perturbed process in response to SD exposure and CGA intervention
